MNXR185254: reaction in the MetaNetX namespace

Reaction: a C37-hydroxyphthioceranyl-[(hydroxy)phthioceranic acid synthase] (MNXM164647) + 2-O-sulfo-2'-O-hexadecanoyl-alpha,alpha-trehalose (MNXM82193) = SL1278 (MNXM734911) + ACP (MNXM740696)
Not balanced or not checked.
Compounds:
- a C37-hydroxyphthioceranyl-[(hydroxy)phthioceranic acid synthase] (MNXM164647; metacycM:C37-hydroxyphthioceranyl-PKS2), C51H97N3O10PS*2, charge -1, SMILES [*]N[C@@H](COP(=O)([O-])OCC(C)(C)[C@@H](O)C(=O)NCCC(=O)NCCSC(=O)[C@@H](C)C[C@@H](C)C[C@@H](C)C[C@@H](C)C[C@@H](C)C[C@@H](C)C[C@@H](C)[C@H](O)CCCCCCCCCCCCCCC)C([*])=O
- 2-O-sulfo-2'-O-hexadecanoyl-alpha,alpha-trehalose (MNXM82193; chebi:60092), C28H51O15S, charge -1, SMILES CCCCCCCCCCCCCCCC(=O)O[C@H]1[C@@H](O[C@H]2O[C@H](CO)[C@@H](O)[C@H](O)[C@H]2OS(=O)(=O)[O-])O[C@H](CO)[C@@H](O)[C@@H]1O
- SL1278 (MNXM734911; metacycM:CPD-18706), C65H123O17S, charge -1, SMILES CCCCCCCCCCCCCCCC(=O)O[C@H]1[C@@H](O[C@H]2O[C@H](CO)[C@@H](O)[C@H](O)[C@H]2OS(=O)(=O)[O-])O[C@H](CO)[C@@H](O)[C@@H]1OC(=O)[C@@H](C)C[C@@H](C)C[C@@H](C)C[C@@H](C)C[C@@H](C)C[C@@H](C)C[C@@H](C)[C@H](O)CCCCCCCCCCCCCCC
- ACP (MNXM740696; seedM:cpd11493)
EC numbers: 2.3.1.db

The same reaction in each source database:
- ModelSEED rxn43593: 2'-palmitoyl-2-O-sulfo-alpha,alpha-trehalose + C37-hydroxyphthioceranyl-PKS2 = ACP + 2',3'-diacyl-alpha,alpha-trehalose-2-sulfate
